Pathway figure: Proposed mechanism of Cdc42GAP regulation in smooth muscle cells
Paper: Role of p47phox in regulating Cdc42GAP, vimentin, and contraction in smooth muscle cells. Qing-Fen Li, et al. Am J Physiol Cell Physiol. 2009 Dec;297(6):C1424-C1433. PMC2793062, F9
Possible Homo sapiens genes, matched automatically to the figure's text: DYNC1H1, CHP1, PHB2, AKT1, RAC1, RAC2, RAC3, RHOG, IL9, RPSA, MAPK1, PSMD7, TP63, ARHGEF2, RABEPK, LANCL1, EBNA1BP2, BRMS1L, ARMH1, H3P28, ING1, PLEK, CLEC11A, AKAP13, NSFL1C, H3P37, CD33, STXBP1, RASA1, RGS6, PAK1, PKN1

Caption: Proposed mechanism of Cdc42GAP regulation in smooth muscle cells. Contractile activation may activate NAD(P)H oxidases, which consist of the membrane associated catalytic complex including gp91phox homologue (NOX1 or NOX4) and p22phox, and cytoplasmic regulatory subunits containing p47phox, p67phox, p40phox and Rac. Activated NAD(P)H oxidases in turn stimulate the generation of ROS in cells. Increased ROS may suppress the activity of Cdc42GAP, which leads to Cdc42 activation and facilitate smooth muscle contraction via the PAK1/vimentin pathway. Cdc42 activity may also be regulated by GEFs.
